Molecular mechanisms of ferroptosis The figure illustrates the three-axis framework driving ferroptosis: the proferroptotic driver axis (iron and oxidizable lipids), the antioxidant defense axis (e
Ferroptosis-driven metabolic reprogramming in macrophages: Reshaping glucose utilization landscapes. Yasheng Deng, et al. Chin Med J (Engl). 2026 Mar 17;139(9). PMC13120629, F1

Molecular mechanisms of ferroptosis The figure illustrates the three-axis framework driving ferroptosis: the proferroptotic driver axis (iron and oxidizable lipids), the antioxidant defense axis (e.g., the glutathione/GPX4 system), and the integrative regulatory axis (key transcription factors and enzymes). It details the interconnected networks of iron metabolism (uptake, storage, and Fenton reaction), lipid metabolism (peroxidation of PUFAs), amino acid metabolism (cystine uptake and glutathione synthesis), and other key regulatory molecules that collectively determine cellular sensitivity to ferroptosis. α-KG: α-Ketoglutarate; α-KG: α-ketoglutarate; Acetyl-CoA: Acetyl-coenzyme A; ACSL4: Acetyl-CoA synthetase long-chain family member 4; AFT4: Activating transcription factor 4; CoA: Coenzyme A; CoQ10: coenzyme Q10; FSP1: Ferroptosis suppressor protein 1; FTH: Ferritin; FTL: Ferritin light chain; GLS2: Glutaminase 2; GPX4: GSH peroxidase 4; GR: Glutathione reductase; GSS: Glutathione synthetase; GSSG: Glutathione disulfide (oxidized glutathione; GSH: Glutathione; HMG: High-mobility; HMG-CoA: HMG-CoA: β-hydroxy; IPP: Isopentenyl pyrophosphate; Iso-Cit: Isocitrate; LPCAT3: Lysophosphatidylcholine acyltransferase 3; Mal: Malate; NADPH: Nicotinamide adenine dinucleotide phosphate; Nrf2: nuclear factor erythroid2-related factor 2; PPP: Pentose phosphate pathway; PUFA: Polyunsaturated fatty acid; PL-PUFA-OH: phospholipid-polyunsaturated fatty acid-hydroxyl; SLC1A5: Solute carrier family 1 member 5; SLC3A2: Solute carrier family 3 member 2; SLC38A1: Solute carrier family 38 member 1; SLC7A11: Solute carrier family 7 member 11; STEAP3: Six-transmembrane epithelial antigen of the prostate 3; TF: Transferrin; TFR1: transferrin receptor 1; YAP: Yes-associated protein. Drawn by Figdraw

Possible Homo sapiens genes, matched automatically to the figure's text: TF, SLC7A11, STEAP3, GSS, CDKN1A, GSC, FTL, GPX4, SLC1A5, SLC38A1, GLS2, MAL, LPO, LPCAT3, ACSL4
